# RIPK2
Organism: Homo sapiens

Complexes listed under this subunit:
NOD1-RIPK2: RIPK2, NOD1 [SPIKE]
Ripk2-Nod2 complex: RIPK2, NOD2 [Compleat; PMID 15620648]
RIPK2 x2 [PDB; PDB:5ng0, PDB:6gfj, PDB:6szj, PDB:5ar5, PDB:5ar4, PDB:6ggs, PDB:5yrn, PDB:9f3v]